Silicon
Mus musculus, Comparative Toxicogenomics Database, MeSH D012825

Silicon results in decreased expression of mRNA:
- Atp1a2, Cat, Cox4i1, Sod2, Tfam (PMID 34252510)

Silicon results in increased expression of protein:
- Acta2, Keap1, Serpine1, Tgfb1 (PMID 34252510)

Silicon results in decreased activity of protein:
- Cat, Sod2 (PMID 34252510)

Silicon results in increased expression of mRNA:
- Col1a1, Col3a1 (PMID 34252510)

Silicon results in decreased expression of protein:
- Gclc, Nfe2l2 (PMID 34252510)

Interactions in context:
- [Silicon Dioxide results in increased abundance of Silicon] which results in decreased expression of ACE mRNA (PMID 39353502)
- 2-(4-morpholinyl)-8-phenyl-4H-1-benzopyran-4-one inhibits the reaction [[Silicon Dioxide results in increased abundance of Silicon] which results in increased expression of ACTA2 mRNA] (PMID 39353502)
- 2-(4-morpholinyl)-8-phenyl-4H-1-benzopyran-4-one inhibits the reaction [[Silicon Dioxide results in increased abundance of Silicon] which results in increased expression of ACTA2 protein] (PMID 39353502)
- [Silicon Dioxide results in increased abundance of Silicon] which results in increased expression of ACTA2 mRNA (PMID 39353502)
- [Silicon Dioxide results in increased abundance of Silicon] which results in increased expression of ACTA2 protein (PMID 39353502)
- Thioctic Acid inhibits the reaction [Silicon results in increased expression of ACTA2 protein] (PMID 34252510)
- 2-(4-morpholinyl)-8-phenyl-4H-1-benzopyran-4-one inhibits the reaction [[Silicon Dioxide results in increased abundance of Silicon] which results in increased phosphorylation of AKT1 protein] (PMID 39353502)
- [Silicon Dioxide results in increased abundance of Silicon] which results in increased phosphorylation of AKT1 protein (PMID 39353502)
- Thioctic Acid inhibits the reaction [Silicon results in decreased expression of ATP1A2 mRNA] (PMID 34252510)
- Thioctic Acid inhibits the reaction [Silicon results in decreased activity of CAT protein] (PMID 34252510)
- Thioctic Acid inhibits the reaction [Silicon results in decreased expression of CAT mRNA] (PMID 34252510)
- [Silicon Dioxide results in increased abundance of Silicon] which results in decreased expression of CD34 mRNA (PMID 39353502)
- [Silicon Dioxide results in increased abundance of Silicon] which results in increased expression of CDH2 protein (PMID 39353502)
- [Silicon Dioxide results in increased abundance of Silicon] which results in decreased expression of CDH5 mRNA (PMID 39353502)
- [Silicon Dioxide results in increased abundance of Silicon] which results in decreased expression of CDH5 protein (PMID 39353502)
- 2-(4-morpholinyl)-8-phenyl-4H-1-benzopyran-4-one inhibits the reaction [[Silicon Dioxide results in increased abundance of Silicon] which results in increased expression of COL1A1 mRNA] (PMID 39353502)
- 2-(4-morpholinyl)-8-phenyl-4H-1-benzopyran-4-one inhibits the reaction [[Silicon Dioxide results in increased abundance of Silicon] which results in increased expression of COL1A1 protein] (PMID 39353502)
- [Silicon Dioxide results in increased abundance of Silicon] which results in increased expression of COL1A1 mRNA (PMID 39353502)
- [Silicon Dioxide results in increased abundance of Silicon] which results in increased expression of COL1A1 protein (PMID 39353502)
- Thioctic Acid inhibits the reaction [Silicon results in increased expression of COL1A1 mRNA] (PMID 34252510)
- Thioctic Acid inhibits the reaction [Silicon results in increased expression of COL3A1 mRNA] (PMID 34252510)
- Thioctic Acid inhibits the reaction [Silicon results in decreased expression of COX4I1 mRNA] (PMID 34252510)
- 2-(4-morpholinyl)-8-phenyl-4H-1-benzopyran-4-one inhibits the reaction [[Silicon Dioxide results in increased abundance of Silicon] which results in increased expression of FN1 protein] (PMID 39353502)
- [Silicon Dioxide results in increased abundance of Silicon] which results in increased expression of FN1 protein (PMID 39353502)
- Thioctic Acid inhibits the reaction [Silicon results in decreased expression of GCLC protein] (PMID 34252510)
- [Silicon Dioxide results in increased abundance of Silicon] which results in decreased expression of ICAM1 mRNA (PMID 39353502)
- Thioctic Acid inhibits the reaction [Silicon results in increased expression of KEAP1 protein] (PMID 34252510)
- [Silicon Dioxide results in increased abundance of Silicon] which results in increased expression of LGALS3 protein (PMID 39353502)
- Thioctic Acid inhibits the reaction [Silicon results in decreased expression of NFE2L2 protein] (PMID 34252510)
- [Silicon Dioxide results in increased abundance of Silicon] which results in decreased expression of PECAM1 mRNA (PMID 39353502)
- 2-(4-morpholinyl)-8-phenyl-4H-1-benzopyran-4-one inhibits the reaction [[Silicon Dioxide results in increased abundance of Silicon] which results in increased phosphorylation of PIK3R1 protein] (PMID 39353502)
- [Silicon Dioxide results in increased abundance of Silicon] which results in increased phosphorylation of PIK3R1 protein (PMID 39353502)
- [Thioctic Acid co-treated with Silicon] results in increased expression of PPARGC1A protein (PMID 34252510)
- [Thioctic Acid co-treated with Silicon] results in increased expression of PRKAA2 mRNA (PMID 34252510)
- Thioctic Acid inhibits the reaction [Silicon results in increased expression of SERPINE1 protein] (PMID 34252510)
- [Silicon Dioxide results in increased abundance of Silicon] which results in increased expression of SNAI1 protein (PMID 39353502)
- Thioctic Acid inhibits the reaction [Silicon results in decreased activity of SOD2 protein] (PMID 34252510)
- Thioctic Acid inhibits the reaction [Silicon results in decreased expression of SOD2 mRNA] (PMID 34252510)
- [Thioctic Acid co-treated with Silicon] results in increased expression of STK11 mRNA (PMID 34252510)
- [Silicon Dioxide results in increased abundance of Silicon] which results in decreased expression of TEK mRNA (PMID 39353502)
- Thioctic Acid inhibits the reaction [Silicon results in decreased expression of TFAM mRNA] (PMID 34252510)
- Thioctic Acid inhibits the reaction [Silicon results in increased expression of TGFB1 protein] (PMID 34252510)
- [Silicon Dioxide results in increased abundance of Silicon] which results in decreased expression of VEGFA mRNA (PMID 39353502)
- [Silicon Dioxide results in increased abundance of Silicon] which results in decreased expression of VWF mRNA (PMID 39353502)

Effects on cell and tissue processes:
- Silicon results in decreased cellular respiration, in Lung (PMID 34252510)
- [Silicon results in decreased cellular respiration] which results in decreased abundance of Adenosine Triphosphate, in Lung (PMID 34252510)
- Thioctic Acid inhibits the reaction [[Silicon results in decreased cellular respiration] which results in decreased abundance of Adenosine Triphosphate], in Lung (PMID 34252510)
- Silicon affects cholesterol metabolic process, in Serum (PMID 34252510)
- [Silicon affects cholesterol metabolic process] which results in decreased abundance of Cholesterol, HDL, in Serum (PMID 34252510)
- [Silicon affects cholesterol metabolic process] which results in increased abundance of Cholesterol, LDL, in Serum (PMID 34252510)
- [Thioctic Acid co-treated with Silicon] affects cholesterol metabolic process, in Serum (PMID 34252510)
- [[Thioctic Acid co-treated with Silicon] affects cholesterol metabolic process] which results in decreased abundance of Cholesterol, in Serum (PMID 34252510)
- Thioctic Acid promotes the reaction [[Silicon affects cholesterol metabolic process] which results in decreased abundance of Cholesterol, HDL], in Serum (PMID 34252510)
- Thioctic Acid promotes the reaction [[Silicon affects cholesterol metabolic process] which results in increased abundance of Cholesterol, LDL], in Serum (PMID 34252510)
- 2-(4-morpholinyl)-8-phenyl-4H-1-benzopyran-4-one inhibits the reaction [[[Silicon Dioxide results in increased abundance of Silicon] which results in increased collagen biosynthetic process] which results in increased abundance of Hydroxyproline], in Lung (PMID 39353502)
- [Silicon Dioxide results in increased abundance of Silicon] which results in increased collagen biosynthetic process, in Lung (PMID 39353502)
- [[Silicon Dioxide results in increased abundance of Silicon] which results in increased collagen biosynthetic process] which results in increased abundance of Hydroxyproline, in Lung (PMID 39353502)
- [Silicon Dioxide results in increased abundance of Silicon] which results in increased epithelial to mesenchymal transition, in Lung (PMID 39353502)
- Silicon affects hydrogen peroxide metabolic process, in Lung (PMID 34252510)
- [Silicon affects hydrogen peroxide metabolic process] which results in increased abundance of Hydrogen Peroxide, in Lung (PMID 34252510)
- Thioctic Acid inhibits the reaction [[Silicon affects hydrogen peroxide metabolic process] which results in increased abundance of Hydrogen Peroxide], in Lung (PMID 34252510)
- Silicon results in increased leukocyte migration involved in inflammatory response, in Lung (PMID 34252510)
- Thioctic Acid inhibits the reaction [Silicon results in increased leukocyte migration involved in inflammatory response], in Lung (PMID 34252510)
- Silicon results in decreased pyruvate dehydrogenase activity, in Liver (PMID 34252510)
- Thioctic Acid inhibits the reaction [Silicon results in decreased pyruvate dehydrogenase activity], in Liver (PMID 34252510)
- Silicon affects reactive oxygen species metabolic process, in Lung (PMID 34252510)
- [Silicon affects reactive oxygen species metabolic process] which results in increased abundance of Reactive Oxygen Species, in Lung (PMID 34252510)
- Thioctic Acid inhibits the reaction [[Silicon affects reactive oxygen species metabolic process] which results in increased abundance of Reactive Oxygen Species], in Lung (PMID 34252510)
- Silicon affects triglyceride metabolic process, in Serum (PMID 34252510)
- [Silicon affects triglyceride metabolic process] which results in increased abundance of Triglycerides, in Serum (PMID 34252510)
- Thioctic Acid inhibits the reaction [[Silicon affects triglyceride metabolic process] which results in increased abundance of Triglycerides], in Serum (PMID 34252510)
